microginin 690 (cpd22656) in ModelSEED biochemistry

formula C34H50N4O9S, charge 0, mass 690.0; SMILES CCCCCCC[C@H]([NH3+])[C@H](O)C(=O)N(C)[C@@H](CCS(C)=O)C(=O)N[C@@H](Cc1ccc(O)cc1)C(=O)N[C@@H](Cc1ccc(O)cc1)C(=O)[O-]; InChIKey LCOSSHYAIKTVFM-VKRCEVIMSA-N

MetaCyc CPD-10380

Formed in:
- H2O [inside] + ATP [inside] + microginin 690 [outside] => ADP [inside] + Phosphate [inside] + H+ [inside] + microginin 690 [inside] (rxn18603, EC 3.6.3.23)